Advances of Adjunctive Hyperbaric Oxygen Therapy in Infective Endocarditis
Potential Advances of Adjunctive Hyperbaric Oxygen Therapy in Infective Endocarditis. Christian Johann Lerche, et al. Front Cell Infect Microbiol. 2022;12:805964. PMC8851036, F2

Overview of the activations pathways of neutrophils, platelets and endothelial cells promoted by pathogens and the possible effects of hyperbaric oxygen treatment (HBOT). Pathogens activates the NADPH oxidase driving the respiratory burst when phagocytized. Pathogens directly activates toll-like receptor 2 (TLR2 or TLR4) and complement receptors (CRs) enhancing the respiratory burst generating reactive oxygen species e.g. hydrogen peroxide (H2O2), superoxide (O2-) and hypochlorite (OCl-) for bacterial killing of phagocytosed bacteria. On the cell wall of bacteria are several pathogen-associated molecular patterns (PAMPs) which are pathogen derived alerting the host response. Host derived damage-associated molecular pattern (DAMPs) also alert the host response enhancing chemotactic signaling. The activated neutrophil upregulates the expression B2 integrin CD11b/CD18 (MAC-1) and integrin L-selectin released (shedding) by increased expression of CD11b/CD18. Platelets are directly activated by S. aureus and activated platelets bind toll-like receptor 4 (TLR4) stimulating ROS. Activated platelets expressing P-selectin bind to the ligand PSGL-1 forming neutrophil-platelets complexes (PNC) enhancing the respiratory burst system. Activated platelets and lysed platelets release platelet microvesicles (MV) in circulation activating the intrinsic pathway (contact pathway) of the coagulation cascade leading to increased thrombin. Excessive platelet binding of the PMN triggers neutrophil extracellular traps (NET) release and hyperactivation of the ROS system transporting granules to the membrane by exocytosis and NETosis (membrane disruption), exact mechanism unknown. Antimicrobial peptides are released (e.g. myeloperoxidase (MPO), neutrophil elastase (NE), neutrophil gelatinase-associated lipocalin (NGAL), S100A8/A9) to the extracellular space. Besides antimicrobial components NETs consist of chromatin, DNA and histone facilitating thrombosis and thrombin generation. Activation of NADPH oxidase results in the activation of protein-arginine deiminase 4 (PAD4) converting arginine to citrulline on histones and chromatin decondensation in the nucleus of the PMN. NE and MPO are release for granules (azurophilic) in the cytosol facilitating H2O2 and unfolding of chromatin. Interleukin 8 (IL-8) bind CXCL2/8 increasing CD11b/CD18 by activation of pathways (protein kinase C, PKC) and Src kinases) inducing NET release. Collectively, these activation pathways are believed to be halted by HBOT resulting in reduced collateral tissue damage in severe infections as infective endocarditis. NADPH, Nicotinamide Adenine Dinucleotide Phosphate; Protein Kinase A; ROS, Reactive Oxygen Species.

Text mining of the figure suggests these Homo sapiens genes: COMP, TLR2, MPO, TLR4, CA1, ICAM1, VCAM1
Text mining of the figure suggests these Mus musculus genes: Comp, Padis4, Tlr2, Mpo, Tlr4, Mv
